Organism: Yersinia pseudotuberculosis serotype I (strain IP32953)

Member: Glycogen debranching enzyme, gene glgX (YPTB3786), UniProt Q664I3, EC 3.2.1.196
  Hydrolysis of (1->6)-alpha-D-glucosidic linkages to branches with degrees of polymerization of three or four glucose residues in limit dextrin.
  Evidence for the pathway: by sequence model

Pathway: glycogen degradation (glycan degradation) in Yersinia pseudotuberculosis serotype I (strain IP32953).
